MNXR157312: FAD/AMP antiporter: cytosol to peroxisome

Reaction: FAD (MNXM1364149) [side 1] + AMP (MNXM728294) [side 2] = FAD (MNXM1364149) [side 2] + AMP (MNXM728294) [side 1]
Mass and charge balanced. Transport between compartments.

The same reaction in each source database:
- BiGG FADt_x (FAD/AMP antiporter: cytosol to peroxisome): AMP C10H12N5O7P [cytosol] + Flavin adenine dinucleotide oxidized [peroxisome] = Flavin adenine dinucleotide oxidized [cytosol] + AMP C10H12N5O7P [peroxisome]
- Rhea 73087: FAD(in) + AMP(out) = FAD(out) + AMP(in)
